YiaJ regulon
Citrobacter koseri ATCC BAA-895, RegPrecise 3

Biological process: L-lyxose utilization
Effector: Ascorbate-6-phosphate
Regulator family: IclR
Regulator locus tag: CKO_05032
Regulog: YiaJ - Enterobacteriales
Regulator type: Transcription factor
Regulation mode: repressor
Size: 6 genes in 2 operons
Method: comparative genomics reconstruction; positions are relative to the first gene's start codon

Regulated operons:
- yiaK-yiaL-cheX-sgbT-lyxK. Site: ATTTGAAATCAGATTTCGCAT at -72 (score 6.5). Genes: yiaK (CKO_05033): 2,3-diketo-L-gulonate dehydrogenase, NADH-dependent; yiaL (CKO_05034): hypothetical protein; cheX (CKO_05035): putative chemotaxis protein; sgbT (CKO_05036): predicted 3-dehydro-L-gulonate MFS transporter; lyxK (CKO_05037): L-xylulose kinase.
- yiaJ. Site: ATGCGAAATCTGATTTCAAAT at -167 (score 6.5). Genes: yiaJ (CKO_05032): transcriptional regulator of L-lyxose catabolism, IclR family.
